chitin degradation locus of Photobacterium profundum (PUL0577)

Experimentally studied polysaccharide utilization locus (dbCAN-PUL).
Substrate: chitin
Direction: degradation
Organism: Photobacterium profundum
Genome: NC_006370.1, 541673-560134
Loci: PBPRA0516-PBPRA0526  
Evidence: SDS-PAGE, enzyme activity assay
PMID: 21098515
CAZyme families: GH20,GH9,GH94
Paper: Elucidation of exo-beta-D-glucosaminidase activity of a family 9 glycoside hydrolase (PBPRA0520) from Photobacterium profundum SS9. 21098515, Glycobiology. 2011 Apr;21(4):503-11. doi: 10.1093/glycob/cwq191. Epub 2010 Nov 22.

A glycoside hydrolase (GH) gene from Photobacterium profundum SS9 (PBPRA0520) belonging to GH family 9 was expressed in Escherichia coli. The protein was expressed with the intact N-terminal sequence, suggesting that it is an intracellular enzyme. The recombinant protein showed hydrolytic activity toward chitobiose [(GlcN)(2)] and cellobiose (CG(2)) in various disaccharides. This protein also released 4-nitrophenol (PNP) from both 4-nitrophenyl-beta-D-glucosaminide (GlcN-PNP) and 4-nitrophenyl-beta-D-glucoside (Glc-PNP). The hydrolytic pattern observed in chitooligosaccharides and cellooligosaccharides suggested that the reaction proceeded from the nonreducing end in an exo-type manner. Time-dependent (1)H-nuclear magnetic resonance (NMR) analysis of the anomeric form of the enzymatic reaction products indicated that the protein is an inverting enzyme. k(cat)/K(m) of (GlcN)(2) hydrolysis was 14 times greater than that of CG(2) hydrolysis. These results suggested that the protein is an exo-beta-D-glucosaminidase (EC 3.2.1.165) rather than a glucan 1,4-beta-D-glucosidase (EC 3.2.1.74). Based on the results, we suggest that the function of conserved GH9 proteins in the chitin catabolic operon is to cleave a (GlcN)(2)-phosphate derivative by hydrolysis during intracellular chitooligosaccharide catabolism in Vibrionaceae.

Genes in order:

PBPR_RS02635, 1-1413 (-): phosphoglucomutase/phosphomannomutase family protein
PBPR_RS02640, 1478-3883 (-): CAZyme, GH94
PBPR_RS02645, 3923-5854 (-): CAZyme, GH20
PBPR_RS02650, 5864-6751 (-): N-acetylglucosamine kinase
PBPR_RS02655, 6744-8480 (-): CAZyme, GH9
PBPR_RS02660, 8522-9517 (-): transporter, TC 3.A.1.5.8
PBPR_RS02665, 9546-10517 (-): transporter, TC 3.A.1.5.15
PBPR_RS02670, 10517-11545 (-): transporter, TC 3.A.1.5.14
PBPR_RS02675, 11548-12534 (-): transporter, TC 3.A.1.5.6
PBPR_RS02680, 12676-14355 (-): transporter, TC 3.A.1.5.6
PBPR_RS02685, 15109-18462 (-): signal transduction protein, dCache_1,HisKA,HATPase_c,Response_reg,PAS